Signalling family: Signaling by Neurotensin
Organism: Homo sapiens
Source: CellPhoneDB v5

Ligand -> receptor pairs (+ joins subunits):
- NTS -> NTSR2 (ligand-receptor)
- NTS -> NTSR1 (ligand-receptor)
- NTS -> SORT1 (ligand-receptor)

Ligand-side genes: NTS (Neurotensin/neuromedin N)
Receptor genes: NTSR1 (Neurotensin receptor type 1); NTSR2 (Neurotensin receptor type 2); SORT1 (Sortilin)